RPL18B (SGD:S000005245)
Organism: Saccharomyces cerevisiae S288C
Type: Gene Ontology causal activity model

Annotated activities:
- RPL18B acts in cytoplasmic translation [curator inference: PMID 11983894]
- RPL18B has structural constituent of ribosome [curator inference: PMID 11983894]
Other statements:
- RPL18B (part of cytosolic large ribosomal subunit) [direct assay: PMID 11983894]